Pathway figure: CRISPR loci are included in the prokaryotic chromosome
Paper: CRISPR: a new method for genetic engineering – A prokaryotic immune component may potentially open a new era of gene silencing. I Amelio, et al. Cell Death Differ. 2015 Jan;22(1):3-5. PMC4262784, F1

Caption: (a) CRISPR loci are included in the prokaryotic chromosome. A variable number of repeats are separated by spacer sequences, which derive from previously encountered nucleic acids of invasive microorganisms or ancestors. The cas gene, encoding the protein component of CRISPR system, flanks this region. Transcription and processing of precursor crRNA produces mature crRNAs. The protein product of the cas gene is loaded with the crRNA, generating the effector complex. CRISPR pathway activation results in DSBs at matching proto-spacer sequences included within invasive DNAs. This bacterial immunity response overcomes phage infection or exogenous DNA invasion. (b) CRISPR/Cas9-catalyzed cleavage of target genomic DNA in cells. Schematic representation of target DNA and chimeric gRNA. The proto-spacer adjacent motif (PAM) is an NGG sequence required for Cas9 recognition. Red triangles indicate cleavage sites. Cas9 opens the DNA duplex and cleaves both strands upon recognition of a target sequence by the gRNA, but only if the correct PAM is present at the 3′ end. (c) Schematic representation of CRISPR-based systems in action. Left panel, RNA-guided targeting of genes in mammalian cells requires expression of Cas9 protein, modified with a nuclear localization sequence, and a gRNA targeting the genomic locus of interest. The Cas9–gRNA effector complex identifies the targeting locus and excises the sequence from the genome. The central panel describes the CRISPRi system. A defective Cas9 (*Cas9) lacks endonuclease activity. When coexpressed with a specific gRNA, *Cas9 recognizes the locus in genomic regulatory regions, specifically interfering with transcriptional elongation, RNA polymerase binding or transcription factor binding. The CRISPRi system does not alter genomic sequences, but only interferes with regulatory elements. The right panel provides an overview of CRISPR imaging. Imaging of genomic elements in living cells is possible by gRNA-directed defective EGFP-fused Cas9. Sequence-specific enrichment of fluorescence signals can be measured by microscopy techniques. CMV, cytomegalovirus promoter; U6, U6-polymerase III promoter
